Slco1b2 mouse PMID:29337310
Organism: Mus musculus
Type: Gene Ontology causal activity model

Activities in causal order:
1. activity of Slco1b2 [direct assay: PMID 29337310]
   is causally upstream of or within step 2 (response to xenobiotic stimulus) [direct assay: PMID 29337310]
2. response to xenobiotic stimulus
   input: nilotinib [PMID 29337310]
3. activity of Slco1b2 [mutant phenotype: PMID 29337310]
   is causally upstream of or within step 4 (response to xenobiotic stimulus) [mutant phenotype: PMID 29337310]
4. response to xenobiotic stimulus
   input: paclitaxel [PMID 29337310]
   mediator of paclitaxel-induced neurotoxicity
5. activity of Slco1b2 [mutant phenotype: PMID 29337310]
   is causally upstream of or within step 6 (response to mechanical stimulus) [mutant phenotype: PMID 29337310]
6. response to mechanical stimulus
   t genetic or pharmacologic knockout of OATP1B2 protected mice from mechanically induced allodynia, thermal hyperalgesia
7. activity of Slco1b2 [mutant phenotype: PMID 29337310]
   is causally upstream of or within neuromuscular process [mutant phenotype: PMID 29337310]

Gene products: Slco1b2